MNXR121507: thioglucosidase

Reaction: D-glucose (MNXM1364061) + an N-(sulfonatooxy)alkanimidothioic acid (MNXM96234) = an aliphatic glucosinolate (MNXM727157) + H2O (WATER)
Not balanced or not checked.
EC numbers: 3.2.1.147 (thioglucosidase)

The same reaction in each source database:
- MetaCyc RXN-18217: an aliphatic glucosinolate + H2O => an N-(sulfonatooxy)alkanimidothioic acid + D-glucopyranose
- MetaCyc RXN-8134: a glucosinolate + H2O => an N-(sulfonatooxy)alkanimidothioic acid + D-glucopyranose
- ModelSEED rxn41797: H2O + Glucosinolates = D-Glucose + THIOHYDROXIMATE-O-SULFATES
